Alternate Carbon and Nitrogen source, Dipeptide Metabolism in Cricetulus griseus
Subsystem of iCHOv1_DG44, a genome-scale metabolic model of Cricetulus griseus. It holds 3 reactions.
The model file names no subsystems; reactions are grouped by the subsystem or pathway that their identifiers have in BiGG, VMH, KEGG or MetaCyc, so a group may be only a fragment of its pathway.

1. Hydrolysis of glycylycine for uptake
   Glycylglycine + H2O => 2 Glycine  (cytosol)
   MetaNetX MNXR100345

2. Hydrolysis of glycylphenylalanine, EC 3.4.11.2
   Glycylphenylalanine + H2O => Glycine + L-Phenylalanine  (cytosol)
   MetaNetX MNXR143145

3. Hydrolysis of Leucylleucine in the small intestine for cellular uptake, EC 3.4.13
   H2O + Leucylleucine <=> 2 L-Leucine  (cytosol)
   MetaNetX MNXR101050